YPR137C-B (SGD:S000007360)
GO-CAM causal activity model. Organism: Saccharomyces cerevisiae S288C.

Annotated activities:
- YPR137C-B has DNA-directed DNA polymerase activity [PMID 9582191]
- YPR137C-B has RNA binding [PMID 9582191]
- YPR137C-B has RNA nuclease activity [PMID 9582191]
- YPR137C-B has RNA-directed DNA polymerase activity [PMID 9582191]
- YPR137C-B acts in retrotransposition [PMID 9582191]
- YPR137C-B has peptidase activity [PMID 9582191]
- YPR137C-B has zinc ion binding [PMID 30358795]
Other statements:
- YPR137C-B (located in nucleus) [PMID 9448009]
- YPR137C-B (located in retrotransposon nucleocapsid) [PMID 9582191]